MNXR163249: Metabolism (Formation/Degradation) of ValPheArg

Reaction: L-valine + L-arginine + L-phenylalanine = Valyl-Phenylalanyl-Arginine + 2 H2O
Mass and charge balanced.
Compounds:
- L-valine (MNXM199; chebi:57762), C5H11NO2, charge 0, SMILES CC(C)[C@H]([NH3+])C(=O)[O-]
- L-arginine (MNXM739527; chebi:32682), C6H15N4O2, charge 1, SMILES NC(=[NH2+])NCCC[C@H]([NH3+])C(=O)[O-]
- L-phenylalanine (MNXM741664; chebi:58095), C9H11NO2, charge 0, SMILES [NH3+][C@@H](CC1=CC=CC=C1)C(=O)[O-]
- Valyl-Phenylalanyl-Arginine (MNXM744977; biggM:valphearg), C20H33N6O4, charge 1, SMILES CC(C)[C@@H](N)C(=O)N[C@@H](CC1=CC=CC=C1)C(=O)N[C@H](CCCNC(N)=[NH2+])C(=O)O
- H2O (WATER; mnx:WATER), H2O, charge 0, SMILES [H]O[H]

The same reaction in each source database:
- BiGG VALPHEARGr (Metabolism (Formation/Degradation) of ValPheArg): L-Arginine + L-Phenylalanine + L-Valine = 2 H2O H2O + Valyl-Phenylalanyl-Arginine
